ibrahim4 (SBML model, repository ICB-DCM/solverstudy)

Organism: Homo sapiens

Compartments: Cytoplasm (size 1) GO:0005737

Species
- Cdc20: initial 2.2e-07; UniProt Q12834 CDC20
- Cdc20:C-Mad2: symbol Cdc20_CMad2; initial 0; UniProt Q12834 CDC20; UniProt Q13257 MAD2L1
- Mad1:C-Mad2: symbol Mad1_CMad2; initial 5e-08; UniProt Q9Y6D9 MAD1L1; UniProt Q13257 MAD2L1
- Mad1:C-Mad2:O-Mad2*: symbol Mad1_CMad2_OMad2; initial 0; UniProt Q9Y6D9 MAD1L1; UniProt Q13257 MAD2L1
- O-Mad2: symbol OMad2; initial 1.5e-07; UniProt Q13257 MAD2L1. Open conformation of Mad2

Reactions
1. R6: Mad1:C-Mad2 + O-Mad2 <=> Mad1:C-Mad2:O-Mad2*
   rate = Cytoplasm * (u * alpha_T * Mad1_CMad2 * OMad2 - beta_T * Mad1_CMad2_OMad2)
   GO:0006461, GO:0043241, GO:0032092
2. R7: Mad1:C-Mad2:O-Mad2* + Cdc20 => Mad1:C-Mad2 + Cdc20:C-Mad2
   rate = Cytoplasm * u * gamma_T * Mad1_CMad2_OMad2 * Cdc20
   GO:0006461, GO:0032092
3. R8: Cdc20:C-Mad2 => Cdc20 + O-Mad2
   rate = Cytoplasm * eta_T * Cdc20_CMad2
   GO:0043241

Parameters
alpha_T = 200000; beta_T = 0.2; const_val_0 = 0; const_val_1 = 1; eta_T = 0.01; gamma_T = 1e+09; u = 1

Events
- Microtubule attachment: when time > 2000, set u = const_val_0